# AIRE (autoimmune regulator)

Organism: Homo sapiens
Source: TRRUST v2
Content: regulatory links found by sentence-based text mining and checked by hand

Targets, direction not stated (1):
- CHRNA1 (cholinergic receptor nicotinic alpha 1 subunit): PMID 17687331
